Relations of Homo sapiens H2BC1 in Comparative Toxicogenomics Database, through Pathway Commons
Pathway Commons computed the links between genes from records about chemicals. Many just mean that two genes share a chemical or a treatment in the cited papers.

H2BC1 is affected by (-)-epigallocatechin 3-gallate [PMID 31195006]; 3-methylcholanthrene [PMID 20348232]; Arsenic [PMID 25304211]; benzo[a]pyrene [PMID 22316170, 27901495]; copper(II) sulfate [PMID 19549813]; valproic acid [PMID 29154799].
H2BC1 is in a complex with AHR.